Synthesis of Tetrasubstituted Alkenes by Tandem Metallacycle Formation/Cross-Electrophile Coupling
Synthesis of Tetrasubstituted Alkenes by Tandem Metallacycle Formation/Cross-Electrophile Coupling. Kirk W. Shimkin, et al. J Am Chem Soc. 2018 Jun 13;140(23):7074-7078. PMC6053907, SF5

Effect of reaction concentration on E/Z ratio using (a) primary alkyl bromide and (b) secondary alkyl bromide. (c) Proposed mechanistic pathway for isomerization aReaction performed with no NaI additive
